NiaR regulon
Eubacterium rectale ATCC 33656, RegPrecise 3

Biological process: NAD biosynthesis
Effector: Niacin
Regulator family: NiaR
Regulator locus tag: EUBREC_1036
Regulog: NiaR - Clostridia-3
Regulator type: Transcription factor
Regulation mode: repressor
Size: 4 genes in 2 operons
Method: comparative genomics reconstruction; positions are relative to the first gene's start codon

Regulated operons:
Operon nadB-nadC-niaR
  Site: TACAGGTGTCTTGTCAGTTGTA at -129 (score 6.3)
  nadB (EUBREC_1034): L-aspartate oxidase (EC 1.4.3.16)
  nadC (EUBREC_1035): Quinolinate phosphoribosyltransferase [decarboxylating] (EC 2.4.2.19)
  niaR (EUBREC_1036): NAD biosynthesis transcription regulator, HTH_11 family
Operon nadA
  Site: TACAACTGACAAGACACCTGTA at -173 (score 6.3)
  nadA (EUBREC_1033): Quinolinate synthetase (EC 4.1.99.-)
